Acetaminophen
Felis catus, Comparative Toxicogenomics Database, MeSH D000082

Interactions in context:
- CYP1A2 protein results in increased chemical synthesis of Acetaminophen (PMID 17097115)
- UGT1A6 protein results in increased glucuronidation of Acetaminophen (PMID 11903872)
